Curated chemical-gene interactions, Comparative Toxicogenomics Database
Organism: Danio rerio

The compound results in increased expression of mRNA:
- alpl, runx2a, sp7 (PMID 35780740)

Interactions in context:
- bisphenol A inhibits the reaction [the compound results in increased expression of ALPL mRNA] (PMID 35780740)
- bisphenol A inhibits the reaction [the compound results in increased expression of RUNX2A mRNA] (PMID 35780740)
- bisphenol A inhibits the reaction [the compound results in increased expression of SP7 mRNA] (PMID 35780740)

Effects on cell and tissue processes:
- the compound results in increased bone development, in Spine (PMID 35780740)
- bisphenol A inhibits the reaction [the compound results in increased bone development], in Spine (PMID 35780740)

Compound: beta-glycerophosphoric acid (MeSH C031463)
